BirA regulon
Dorea formicigenerans ATCC 27755, RegPrecise 3

Biological process: Biotin biosynthesis
Effector: Biotin
Regulator family: BirA
Regulator locus tag: DORFOR_00384
Regulog: BirA - Clostridia-3
Regulator type: Transcription factor
Regulation mode: repressor
Size: 2 genes in 1 operons
Method: comparative genomics reconstruction; positions are relative to the first gene's start codon

Regulated operons:
Operon bioB-bioY
  Site: TTGTCAAC-(16)-GTTGACAT at -110 (score 8.8)
  bioB (DORFOR_03064): Biotin synthase (EC 2.8.1.6)
  bioY (DORFOR_03063): Substrate-specific component BioY of biotin ECF transporter
